Organism: Homo sapiens
Category: Metabolite Pathway / Drug Action

Summary
Nimodipine (also known as Nimotop or Periplum) is a dihydropyridine calcium channel blocker that may not be used for treatment of hypertension. Compared to other DHP CCBs, nimodipine is more active in the cerebral vasculature than in the periphery. This may be due to its high lipophilicity and ability to penetrate the blood brain barrier. This unique property of nimodipine led to clinical studies for its use to improve neurological outcomes in patients following subarachnoid hemorrhage from ruptured intracranial aneurysms. While it has been approved as adjunct treatment for this indication, the exact mechanism by which it exerts these effects is unclear. Nimodipine has little effect on cardiac myocytes and conduction cells at therapeutic sub-toxic concentrations. Nimodipine binds the major channel in muscle cells: L-type calcium channels. Binding of Nimodipine on L-type calcium channels can change channels' confirmation to its inactive form, so that the channel couldn't faciltate the influx of calcium ions, which leads to decreased arterial smooth muscle contractility and subsequent vasoconstriction. Activated mysoin light chain kinase (MLCK) is required for muscle contraction since it can catalyze the phosphorylation of the regulatory light chain subunit of myosin. Without calcium ions in muscle cell, calmodulin couldn't form the calcium-bound calmodulin, which is required for binding and activating MLCK. Lack of initial influx of calcium can also reduce the level of contractile activity of muscle cells and results in vasodilation, which ultimately lead to overall decresing in blood pressure.

Reactions and transport
1. Transport: 3 Sodium [Extracellular Space] + Calcium [Cytosol] => Calcium [Extracellular Space] + 3 Sodium [Cytosol]; transporter: Sodium/calcium exchanger 1 (SLC8A1)
2. Transport: Potassium [Cytosol] => Potassium [Extracellular Space]; transporter: Potassium channel subfamily K member 1 (KCNK1), ATP-sensitive inward rectifier potassium channel (IKATP) (KCNJ8, ABCC8, KCNJ11, ABCC9), Voltage-gated rapid delayed rectifying potassium channel (IKr) (KCNE2, KCNH2, ALG10B), Inward rectifier potassium channel (IK1) (KCNJ2, KCNJ4), Voltage-gated slow delayed rectifying potassium channel (IK5) (KCNQ1, KCNE1), Voltage-gated ultra rapid delayed rectifying potassium channel (DLG1, KCNA5), Voltage-gated rapidly activating transient outward delayed rectifying potassium channel (IKto) (KCNIP2, KCND3), Acetylcholine-activated potassium channel (IKACh) (KCNJ5, KCNJ3)
3. Transport: Sodium [Extracellular Space] + Potassium [Cytosol] => Sodium [Cytosol] + Potassium [Extracellular Space]; transporter: Potassium/sodium hyperpolarization-activated cyclic nucleotide-gated channel 4 (HCN4)
4. Transport: 3 Sodium [Cytosol] + 2 Potassium [Extracellular Space] => 3 Sodium [Extracellular Space] + 2 Potassium [Cytosol]; transporter: Sodium/potassium ATPase (ATP1B2, ATP1A1, ATP1B1, FXYD2, ATP1A4, ATP1A2, ATP1B3, ATP1A3)
5. Transport: Sodium [Extracellular Space] => Sodium [Cytosol]; transporter: Voltage-gated sodium channel (INa) (SCN5A, SNTB1, SNTB2, SNTA1)
6. Transport: Calcium [Extracellular Space] => Calcium [Cytosol]; transporter: Voltage-gated T-type calcium channel (ICaT) (CACNA1G, CACNA1H), Voltage-depenent L-type calcium channel (CACNA2D2, CACNB1, CACNA1C)
7. Transport: Calcium [Cytosol] => Calcium [sarcoplasmic reticulum]; transporter: Ryanodine receptor 2 (RYR2)
8. Adenosine triphosphate [Cardiomyocyte, Cytosol] + Water [Cardiomyocyte, Cytosol] + Calcium [Cardiomyocyte, Cytosol] => Adenosine diphosphate [Cardiomyocyte, Cytosol] + Phosphate [Cardiomyocyte, Cytosol] + Calcium [Cardiomyocyte, sarcoplasmic reticulum]; catalyst: Sarcoplasmic/endoplasmic reticulum calcium ATPase 2 (ATP2A2) in sarcoplasmic reticulum; EC 3.6.3.8
9. Troponin + Calcium => Calcium_Troponin; in Cytoplasm

Regulation
Inhibition (-): Nimodipine; Nimodipine inhibition of Voltage-depenent L-type calcium channel; Voltage-depenent L-type calcium channel (CACNA2D2, CACNA1C, CACNB1) [Cell Membrane]
Activation (+): cAMP-dependent protein kinase catalytic subunit alpha (PRKACA) [Cytosol]; cAMP-dependent protein kinase type I-alpha regulatory subunit (PRKAR1A) [Cytosol]; G-protein signalling cascade; Beta-1 adrenergic receptor (ADRB1) [Cell Membrane]
Activation (+): cAMP-dependent protein kinase catalytic subunit alpha (PRKACA) [Cytosol]; cAMP-dependent protein kinase catalytic subunit alpha activates Voltage-depenent L-type calcium channel; Voltage-depenent L-type calcium channel (CACNA2D2, CACNA1C, CACNB1) [Cell Membrane]
Activation (+): cAMP-dependent protein kinase catalytic subunit alpha (PRKACA) [Cytosol]; cAMP-dependent protein kinase catalytic subunit alpha activates Ryanodine receptor 2; Ryanodine receptor 2 (RYR2) [sarcoplasmic reticulum]
Activation (+): Calcium [Cytosol]; Calcium activates Ryanodine receptor 2; Ryanodine receptor 2 (RYR2) [sarcoplasmic reticulum]
Activation (+): G-protein signalling cascade; Muscarinic acetylcholine receptor M2 (CHRM2) [Cell Membrane]; Acetylcholine-activated potassium channel (IKACh) (KCNJ5, KCNJ3)
Inhibition (-): Cardiac phospholamban inhibits Sarcoplasmic/endoplasmic reticulum calcium ATPase 2; Sarcoplasmic/endoplasmic reticulum calcium ATPase 2 (ATP2A2); Cardiac phospholamban (PLN) [sarcoplasmic reticulum]
[Calcium:Troponin] activates (+) Tropomyosin (TPM1, TPM2)

Linked pathways
Nimodipine inhibition of Voltage-depenent L-type calcium channel; Muscle Contraction via Tropomyosin; G-protein signalling cascade; Cardiac phospholamban inhibits Sarcoplasmic/endoplasmic reticulum calcium ATPase 2; cAMP-dependent protein kinase catalytic subunit alpha activates Voltage-depenent L-type calcium channel; cAMP-dependent protein kinase catalytic subunit alpha activates Ryanodine receptor 2; Calcium activates Ryanodine receptor 2

Proteins
Sodium/potassium-transporting ATPase subunit alpha-3 (ATP1A3, P13637); Ryanodine receptor 2 (RYR2, Q92736); ATP-binding cassette sub-family C member 8 (ABCC8, Q09428); Sodium channel protein type 5 subunit alpha (SCN5A, Q14524); ATPase, (Na+)/K+ transporting, beta 4 polypeptide (B7ZKV8); Sodium/potassium-transporting ATPase subunit gamma (FXYD2, P54710); Beta-1-syntrophin (SNTB1, Q13884); Troponin; ATP-binding cassette sub-family C member 9 (ABCC9, O60706); Sodium/potassium-transporting ATPase subunit beta-3 (ATP1B3, P54709); Potassium voltage-gated channel subfamily A member 5 (KCNA5, P22460); Disks large homolog 1 (DLG1, Q12959); Sarcoplasmic/endoplasmic reticulum calcium ATPase 2 (ATP2A2, P16615); Sodium/calcium exchanger 1 (SLC8A1, P32418); Inward rectifier potassium channel 2 (KCNJ2, P63252); Muscarinic acetylcholine receptor M2 (CHRM2, P08172); cAMP-dependent protein kinase catalytic subunit alpha (PRKACA, P17612); Sodium/potassium-transporting ATPase subunit beta-1 (ATP1B1, P05026); Sodium/potassium-transporting ATPase subunit beta-2 (ATP1B2, P14415); Voltage-dependent L-type calcium channel subunit alpha-1C (CACNA1C, Q13936); Potassium voltage-gated channel subfamily H member 2 (KCNH2, Q12809); Beta-2-syntrophin (SNTB2, Q13425); Alpha-1-syntrophin (SNTA1, Q13424); Potassium voltage-gated channel subfamily KQT member 1 (KCNQ1, P51787); Sodium/potassium-transporting ATPase subunit alpha-4 (ATP1A4, Q13733); Cardiac phospholamban (PLN, P26678); Potassium/sodium hyperpolarization-activated cyclic nucleotide-gated channel 4 (HCN4, Q9Y3Q4); Sodium/potassium-transporting ATPase subunit alpha-1 (ATP1A1, P05023); Voltage-dependent calcium channel subunit alpha-2/delta-2 (CACNA2D2, Q9NY47); Voltage-dependent T-type calcium channel subunit alpha-1G (CACNA1G, O43497); ATP-sensitive inward rectifier potassium channel 11 (KCNJ11, Q14654); Voltage-dependent T-type calcium channel subunit alpha-1H (CACNA1H, O95180); Voltage-dependent L-type calcium channel subunit beta-1 (CACNB1, Q02641); Beta-1 adrenergic receptor (ADRB1, P08588); cAMP-dependent protein kinase type I-alpha regulatory subunit (PRKAR1A, P10644); Potassium voltage-gated channel subfamily E member 1 (KCNE1, P15382); Kv channel-interacting protein 2 (KCNIP2, Q9NS61); Potassium voltage-gated channel subfamily E member 2 (KCNE2, Q9Y6J6); G protein-activated inward rectifier potassium channel 1 (KCNJ3, P48549); G protein-activated inward rectifier potassium channel 4 (KCNJ5, P48544); Inward rectifier potassium channel 4 (KCNJ4, P48050); Potassium voltage-gated channel subfamily D member 3 (KCND3, Q9UK17); Potassium channel subfamily K member 1 (KCNK1, O00180); Sodium/potassium-transporting ATPase subunit alpha-2 (ATP1A2, P50993); ATP-sensitive inward rectifier potassium channel 8 (KCNJ8, Q15842); Putative Dol-P-Glc:Glc(2)Man(9)GlcNAc(2)-PP-Dol alpha-1,2-glucosyltransferase (ALG10B, Q5I7T1); Tropomyosin beta chain (TPM2, P07951); Tropomyosin alpha-1 chain (TPM1, P09493)

Metabolites
Adenosine diphosphate; Adenosine triphosphate; Calcium; Nimodipine; Phosphate; Potassium; Sodium; Water

References
PMID 1316612, PMID 8392192, PMID 7959794, PMID 9880589, PMID 10766861, PMID 10762351, PMID 1385409, PMID 1309651, PMID 7916667, PMID 2430951, PMID 7536695, PMID 14702039

Pathway: Nimodipine Action Pathway (SMP0000380, PW000395)